Pathway: urea degradation
Organism: Helicobacter mustelae

Class: Nitrogen metabolism

Sub-pathway: CO(2) and NH(3) from urea (urease route)
Step 1 of 1: Urease subunit alpha, gene ureA, UniProt P50044, EC 3.5.1.5
  urea + 2 H2O + H(+) = hydrogencarbonate + 2 NH4(+) [RHEA:20557]
  Location: Cytoplasm
Step 1 of 1: Urease subunit beta, gene ureB, UniProt P50045, EC 3.5.1.5
  urea + 2 H2O + H(+) = hydrogencarbonate + 2 NH4(+) [RHEA:20557]
  Cofactors: Ni cation
  Location: Cytoplasm
